MNXR164314: reaction in the MetaNetX namespace

Reaction: a [PmsE non-ribosomal peptide synthase] + 2 H(+) + a salicyl-N-threonyl-[PmsG non-ribosomal peptide synthase protein] = O-(S-2-hydroxybenzoylpantetheine-4'-phosphoryl)-L-serine residue + O-[S-(L-threonyl)pantetheine-4'-phosphoryl]-L-serine residue
Mass and charge balanced.
EC numbers: 2.3.1

The same reaction in each source database:
- MetaCyc RXN-19436: a salicyl-[PmsE non-ribosomal peptide synthase] + an L-threonyl-[PmsG non-ribosomal peptide synthase] => a salicyl-N-threonyl-[PmsG non-ribosomal peptide synthase protein] + a [PmsE non-ribosomal peptide synthase] + H+
